igf-1 signaling pathway

Organism: Homo sapiens
Source: BioCarta (as imported by the Pathway Interaction Database) igf1pathway

Steps (the source gives no order; links and order are inferred where one step's product is used by another):

Reaction 1: Complex assembly
Inputs: IGF-1R-alpha/IGF-1R-alpha/IGF-1R-beta/IGF-1R-beta/IRS-1 + 2 IGF-1 (IGF1) [extracellular region]
Outputs: IRS-1 (IRS1) + IGF-1/IGF-1/IGF-1R-alpha/IGF-1R-alpha/IGF-1R-beta/IGF-1R-beta
Where:
  IGF-1R-alpha/IGF-1R-alpha/IGF-1R-beta/IGF-1R-beta/IRS-1 = complex of IRS-1 (IRS1), 4 IGF-1R (IGF1R)
  IGF-1/IGF-1/IGF-1R-alpha/IGF-1R-alpha/IGF-1R-beta/IGF-1R-beta = complex of 4 IGF-1R (IGF1R), 2 IGF-1 (IGF1)
Next: step 5, step 2, step 15, step 3

Reaction 2
Inputs: GRB2
Outputs: GRB2 {active}
Catalyst: IRS-1 (IRS1)
Next: step 4

Reaction 3
Inputs: SHP-2 (PTPN11)
Outputs: SHP-2 (PTPN11) {active}
Catalyst: IRS-1 (IRS1)
Next: step 4

Reaction 4: Complex assembly
Inputs: Sos1 + SHP-2 (PTPN11) {active} + GRB2 {active}
Outputs: SHP-2/GRB2/SOS-1 {active}
Where:
  SHP-2/GRB2/SOS-1 {active} = complex of GRB2, Sos1, SHP-2 (PTPN11)
Next: step 8

Reaction 5
Inputs: SHC/GRB2/SOS-1
Outputs: SHC/GRB2/SOS-1 {active}
Catalyst: IGF-1/IGF-1/IGF-1R-alpha/IGF-1R-alpha/IGF-1R-beta/IGF-1R-beta
Where:
  SHC/GRB2/SOS-1 = complex of GRB2, SHC (SHC1), Sos1
  SHC/GRB2/SOS-1 {active} = complex of GRB2, SHC (SHC1), Sos1
Next: step 6

Reaction 6
Inputs: RAS (HRAS) + guanosine 5`-triphosphate
Outputs: RAS (HRAS) {active} + nucleoside diphosphate
Catalyst: SHC/GRB2/SOS-1 {active}
Next: step 7, step 9

Reaction 7
Inputs: RAS (HRAS) {active}
Outputs: RAS (HRAS)
Catalyst: RASGAP (RASA1)
Next: step 8, step 6

Reaction 8
Inputs: RAS (HRAS) + guanosine 5`-triphosphate
Outputs: RAS (HRAS) {active} + nucleoside diphosphate
Catalyst: SHP-2/GRB2/SOS-1 {active}
Next: step 7, step 9

Reaction 9
Inputs: RAF1
Outputs: RAF1 {active}
Catalyst: RAS (HRAS) {active}
Next: step 10

Reaction 10
Inputs: MEK1 (MAP2K1)
Outputs: MEK1 (MAP2K1) {active}
Catalyst: RAF1 {active}
Next: step 11

Reaction 11
Inputs: ERK1 (MAPK3)
Outputs: ERK1 (MAPK3) {active}
Takes place in: cytoplasm
Catalyst: MEK1 (MAP2K1) {active}
Next: step 12

Reaction 12: Transport
Inputs: ERK1 (MAPK3) {active} [cytoplasm]
Outputs: ERK1 (MAPK3) {active} [nucleus]
Next: step 13

Reaction 13
Inputs: ELK-1 (ELK1)
Outputs: ELK-1 (ELK1) {active}
Takes place in: nucleus
Catalyst: ERK1 (MAPK3) {active}
Next: step 14, step 21

Reaction 14
Inputs: c-FOS
Outputs: c-FOS {active}
Takes place in: nucleus
Catalyst: ELK-1 (ELK1) {active}
Next: step 18

Reaction 15
Inputs: PI3K
Outputs: PI3K {active}
Catalyst: IRS-1 (IRS1)
Where:
  PI3K = complex of PI3K regulatory subunit polypeptide 1 (PIK3R1), phosphatidylinositol-4,5-bisphosphate 3-kinase (PIK3CA)
  PI3K {active} = complex of PI3K regulatory subunit polypeptide 1 (PIK3R1), phosphatidylinositol-4,5-bisphosphate 3-kinase (PIK3CA)

Reaction 16
Inputs: c-JUN
Outputs: c-JUN {active}
Takes place in: nucleus
Catalyst: JNK (MAPK8)
Next: step 18, step 17

Reaction 17
Inputs: c-JUN {active}
Outputs: c-JUN
Takes place in: nucleus
Catalyst: CK-II (CSNK2A1)
Next: step 16

Reaction 18: Complex assembly
Inputs: c-FOS {active} + c-JUN {active}
Outputs: AP-1 {active}
Takes place in: nucleus
Where:
  AP-1 {active} = complex of c-FOS, c-JUN
Next: step 19

Reaction 19: Gene expression
Activators (+): AP-1 {active} [nucleus]

Reaction 20
Inputs: SRF
Outputs: SRF {active}
Takes place in: nucleus
Catalyst: CK-II (CSNK2A1)
Next: step 21

Reaction 21: Complex assembly
Inputs: 2 SRF {active} + ELK-1 (ELK1) {active}
Outputs: ELK-1/SRF/SRF {active}
Takes place in: nucleus
Where:
  ELK-1/SRF/SRF {active} = complex of 2 SRF, ELK-1 (ELK1)
Next: step 22

Reaction 22: Gene expression
Activators (+): ELK-1/SRF/SRF {active} [nucleus]

Genes (20): CSNK2A1, ELK1, FOS, GRB2, HRAS, IGF1, IGF1R, IRS1, JUN, MAP2K1, MAPK3, MAPK8, PIK3CA, PIK3R1, PTPN11, RAF1, RASA1, SHC1, SOS1, SRF